EC 2.5.1.52: L-mimosine synthase (BRENDA)
Synonyms: EC 4.2.99.15, O3-acetyl-L-serine acetate-lyase (adding 3,4-dihydroxypyridin-1-yl), synthase, L-mimosine
MetaCyc pathways: beta-pyrazole-1-ylalanine biosynthesis; mimosine biosynthesis

Murakoshi, I.; Kuramoto, H.; Haginiwa, J. The enzymic synthesis of beta-substituted alanines (1972), Phytochemistry, 11, 177-182.
Organisms: Leucaena leucocephala
Natural substrates and products: O3-acetyl-L-serine + 3,4-dihydroxypyridine -> 3-(3,4-dihydroxypyridin-1-yl)-L-alanine + acetate (involved in biosynthesis of heterocyclic beta-substituted alanines, brings about the biosynthesis of L-mimosine)
Substrates and products: no activity with O-phospho-L-serine and L-Ser; no activity with alpha,beta-diaminopropionic acid; O3-acetyl-L-serine + 3,4-dihydroxypyridine -> 3-(3,4-dihydroxypyridin-1-yl)-L-alanine + acetate (product: i.e. L-mimosine)
Inhibitors (-): no substrate inhibition
Source tissue: seedling

Murakoshi, I.; Ikegami, F.; Hinuma, Y.; Hanma, Y. Purification and characterization of L-mimosine synthase from Leucaema leucocephala (1984), Phytochemistry, 23, 1905-1908.
Organisms: Leucaena leucocephala
Natural substrates and products: O3-acetyl-L-serine + 3,4-dihydroxypyridine -> 3-(3,4-dihydroxypyridin-1-yl)-L-alanine + acetate (involved in biosynthesis of heterocyclic beta-substituted alanines, brings about the biosynthesis of L-mimosine)
Substrates and products: no activity with O-phospho-L-serine and L-Ser; O-succinyl-L-serine + 3,4-dihydroxypyridine -> 3-(3,4-dihydroxypyridin-1-yl)-L-alanine + succinate (60% of the activity with O-acetylserine); O-sulfo-L-serine + 3,4-dihydroxypyridine -> 3-(3,4-dihydroxypyridin-1-yl)-L-alanine + sulfate (32% of the activity with O-acetyl-L-serine); O3-acetyl-L-serine + 3,4-dihydroxypyridine -> 3-(3,4-dihydroxypyridin-1-yl)-L-alanine + acetate (best substrates; product: i.e. L-mimosine); O3-acetyl-L-serine + 3-amino-1,2,4-triazole -> 3-(3-amino-1,2,4-triazol-1-yl)-L-alanine + acetate (30% of the activity with 3,4-dihydroxypyridine); O3-acetyl-L-serine + N-hydroxyurea -> ureidoserine + acetate (13% of the activity with 3,4-dihydroxypyridine); O3-acetyl-L-serine + pyrazole -> 3-(pyrazol-1-yl)-L-alanine + acetate (82% of the activity with 3,4-dihydroxypyridine)
Cofactors: pyridoxal 5'-phosphate (requirement, enzyme bound, 1 mol pyridoxal 5'-phosphate per mol subunit)
KM: 5 mM for 3,4-dihydroxypyridine; 6.25 mM for O-acetylserine
Specific activity: 0.189 µmol/min/mg
Source tissue: seedling (cotyledons removed)
Subunits: dimer (2 * 32000, SDS-PAGE)
Molecular weight: 32000 Da (2 * 32000, SDS-PAGE); 64000 Da (gel filtration)
pH optimum: 7.8 (reaction with 3,4-dihydroxypyridine)
Purification: partial, to near homogeneity